Relations of Homo sapiens ETFA in Recon X, through Pathway Commons
Pathway Commons derived these pairs by rule from the database's reactions. Any PMIDs belong to those reactions, and may not test the pair.

ETFA catalyses a step that follows the step catalysed by ETFDH [PMID 3170610, 7601336, 10444348, 12049629].
ETFA catalyses a step that precedes the step catalysed by ACAA2 [PMID 3170610, 7601336, 20195903, 20490924]; ACAD10 [PMID 2565344, 3035565, 3170610, 7601336, 7698750, 8276399 and 3 more]; ACAD11 [PMID 2565344, 3035565, 3170610, 7601336, 7698750, 8276399 and 3 more]; ACAD8 [PMID 2565344, 3035565, 3170610, 7601336, 7698750, 8276399 and 4 more]; ACAD9 [PMID 2565344, 3035565, 3170610, 7601336, 7698750, 8276399 and 3 more]; ACADL [PMID 1047780, 3170610, 7601336, 8973539, 9469587, 9819701 and 3 more]; ACADM [PMID 1047780, 1730577, 1912723, 2565344, 3035565, 3170610 and 16 more]; ACADS [PMID 2565344, 3035565, 3170610, 7601336, 7698750, 8276399 and 5 more]; ACADSB [PMID 1047780, 2565344, 3035565, 3170610, 7601336, 7698750 and 10 more]; ACADVL [PMID 3170610, 7601336, 9510849, 11427448, 11751554, 20195903 and 2 more]; ACOX1 [PMID 1047780, 3170610, 7601336, 8973539, 10407780, 11135616 and 1 more]; CHDH [PMID 3170610, 7601336, 15321791]; DMGDH [PMID 1123190, 3170610, 7601336, 10767172]; ECHS1 [PMID 1730577, 1912723, 3170610, 7318031, 7601336, 20195903 and 1 more]; ETFDH [PMID 3170610, 7601336, 10444348, 12049629]; GCDH [PMID 3170610, 7601336]; GPD2 [PMID 3170610, 7601336, 8549872, 11385633]; HADH [PMID 3170610, 7601336, 20195903, 20490924]; HADHB [PMID 3170610, 7601336, 20195903, 20490924]; IVD [PMID 3170610, 7601336, 9214289]; PIPOX [PMID 3170610, 7601336, 10444331]; PRODH [PMID 3170610, 7601336, 10192398]; SARDH [PMID 3170610, 7601336, 10444331]; SDHA [PMID 3170610, 6945861, 7601336]; SDHB [PMID 3170610, 6945861, 7601336].
ETFA catalyses a step that precedes the step catalysed by SDHC [PMID 3170610, 6945861, 7601336]; SDHD [PMID 3170610, 6945861, 7601336].
ETFA controls production of FAD [PMID 3170610, 7601336].
ETFA is in a complex with ETFB [PMID 8525056, 8962055, 14681455, 17941859, 25416781].